MNXR168776: reaction in the MetaNetX namespace

Reaction: 3 reduced [NADPH--hemoprotein reductase] (MNXM1090405) + 24,25-dihydrolanosterol (MNXM4307) + 3 O2 (MNXM735438) = 3 oxidized [NADPH--hemoprotein reductase] (MNXM1090406) + formate (MNXM39) + 4,4-dimethyl-8,14-cholestadien-3beta-ol (MNXM731211) + 4 H2O (WATER)
Not balanced or not checked.

The same reaction in each source database:
- Rhea 45960: 24,25-dihydrolanosterol + 3 reduced [NADPH--hemoprotein reductase] + 3 O2 = 4,4-dimethyl-8,14-cholestadien-3beta-ol + formate + 3 oxidized [NADPH--hemoprotein reductase] + 4 H2O + 4 H(+)
